arachidonoyl-CoA(4-) (Homo sapiens): relations recorded in Recon X
The pairs below are inferred automatically from reactions and complexes. Any citations are for those, not for the pair itself.

arachidonoyl-CoA(4-) is produced from FAD; N-arachidonoylglycinate [PMID 10079066, 10903396]; all-cis-icosa-8,11,14-trienoyl-CoA [PMID 10601301, 10769175]; arachidonate [PMID 6151837, 8584017, 10092594, 11889465, 12525535, 15292367 and 1 more]; coenzyme A(4-) [PMID 1528846, 1735445, 1988962, 2355017, 6151837, 6361812 and 9 more].
arachidonoyl-CoA(4-) is used to produce ATP(4-) [PMID 15292367]; N-arachidonoylglycinate [PMID 10079066, 10903396]; acetyl-CoA(4-) [PMID 2565344, 3035565]; arachidonate [PMID 15292367]; coenzyme A(4-) [PMID 1735445, 1988962, 2355017, 2760547, 6361812, 7822296 and 20 more]; hydrogen peroxide [PMID 7775433, 10407780].
arachidonoyl-CoA(4-) reacts with (R)-carnitine [PMID 1735445, 1988962, 2355017, 6361812, 7892212]; Diphosphate [PMID 15292367]; FAD [PMID 2565344, 3035565]; adenosine 5'-monophosphate [PMID 15292367]; cholesterol [PMID 2760547, 7822296, 9242919]; coenzyme A(4-) [PMID 2565344, 3035565]; glycine [PMID 10079066, 10903396]; malonyl-CoA(5-) [PMID 10970790, 11138005, 12371743, 14636670, 15189125, 20038752 and 1 more]; sn-glycerol 3-phosphate(2-) [PMID 12573444, 17170135, 17389595].